Silver Compounds (part 1 of 2)
Mus musculus, Comparative Toxicogenomics Database, MeSH D018030

Silver Compounds results in increased expression of mRNA:
- Hmgb1, Il1b, Itgam, Myd88, Nlrp3, Tlr2, Tlr3, Tlr4 (PMID 29550386)
- Ccl2, Il10, Il6 (PMID 29632485)
- Cmklr1, Cxcl1, Cxcl2 (PMID 34601004)
- Cdkn1a, Trp53 (PMID 29964317)

Silver Compounds results in increased expression of protein:
- Ccl2, Cxcl1, Cxcl2, Il6 (PMID 34601004)
- Sftpd (PMID 29632485)

Silver Compounds results in decreased expression of mRNA:
- Alox15 (PMID 34601004)

Silver Compounds results in decreased expression of protein:
- Cmklr1 (PMID 34601004)

Interactions in context:
- 17-hydroxy-4,7,10,13,15,19-docosahexaenoic acid inhibits the reaction [[Dietary Fats co-treated with Cholesterol, Dietary] promotes the reaction [Silver Compounds results in decreased expression of ALOX15 mRNA]] (PMID 34601004)
- [Silver Compounds results in increased susceptibility to [Dietary Fats co-treated with Cholesterol, Dietary]] which results in decreased expression of ALOX15 mRNA (PMID 34601004)
- 14-hydroxydocosahexaenoic acid inhibits the reaction [[[Dietary Fats co-treated with Cholesterol, Dietary] results in increased susceptibility to Silver Compounds] which results in decreased expression of ALOX5 mRNA] (PMID 34601004)
- 17-hydroxy-4,7,10,13,15,19-docosahexaenoic acid inhibits the reaction [[[Dietary Fats co-treated with Cholesterol, Dietary] results in increased susceptibility to Silver Compounds] which results in decreased expression of ALOX5 mRNA] (PMID 34601004)
- 18(R)-hydroxyeicosapentaenoic acid inhibits the reaction [[[Dietary Fats co-treated with Cholesterol, Dietary] results in increased susceptibility to Silver Compounds] which results in decreased expression of ALOX5 mRNA] (PMID 34601004)
- [Dietary Fats co-treated with Cholesterol, Dietary] promotes the reaction [Silver Compounds results in decreased expression of ALOX5 mRNA] (PMID 34601004)
- [[Dietary Fats co-treated with Cholesterol, Dietary] results in increased susceptibility to Silver Compounds] which results in decreased expression of ALOX5 mRNA (PMID 34601004)
- [Silver Compounds results in increased susceptibility to [Dietary Fats co-treated with Cholesterol, Dietary]] which results in decreased expression of ALOX5 mRNA (PMID 34601004)
- [Silver Compounds co-treated with Povidone] results in increased expression of APP protein (PMID 35697184)
- 14-hydroxydocosahexaenoic acid inhibits the reaction [[Dietary Fats co-treated with Cholesterol, Dietary] promotes the reaction [Silver Compounds results in increased expression of CCL2 mRNA]] (PMID 34601004)
- 14-hydroxydocosahexaenoic acid inhibits the reaction [[Dietary Fats co-treated with Cholesterol, Dietary] promotes the reaction [Silver Compounds results in increased expression of CCL2 protein]] (PMID 34601004)
- 14-hydroxydocosahexaenoic acid inhibits the reaction [Silver Compounds results in increased expression of CCL2 protein] (PMID 34601004)
- 14-hydroxydocosahexaenoic acid inhibits the reaction [[Silver Compounds results in increased susceptibility to [Dietary Fats co-treated with Cholesterol, Dietary]] which results in increased expression of CCL2 mRNA] (PMID 34601004)
- 14-hydroxydocosahexaenoic acid inhibits the reaction [[Silver Compounds results in increased susceptibility to [Dietary Fats co-treated with Cholesterol, Dietary]] which results in increased expression of CCL2 protein] (PMID 34601004)
- 17-hydroxy-4,7,10,13,15,19-docosahexaenoic acid inhibits the reaction [[Dietary Fats co-treated with Cholesterol, Dietary] promotes the reaction [Silver Compounds results in increased expression of CCL2 mRNA]] (PMID 34601004)
- 17-hydroxy-4,7,10,13,15,19-docosahexaenoic acid inhibits the reaction [[Dietary Fats co-treated with Cholesterol, Dietary] promotes the reaction [Silver Compounds results in increased expression of CCL2 protein]] (PMID 34601004)
- 17-hydroxy-4,7,10,13,15,19-docosahexaenoic acid inhibits the reaction [Silver Compounds results in increased expression of CCL2 mRNA] (PMID 34601004)
- 17-hydroxy-4,7,10,13,15,19-docosahexaenoic acid inhibits the reaction [Silver Compounds results in increased expression of CCL2 protein] (PMID 34601004)
- 17-hydroxy-4,7,10,13,15,19-docosahexaenoic acid inhibits the reaction [[Silver Compounds results in increased susceptibility to [Dietary Fats co-treated with Cholesterol, Dietary]] which results in increased expression of CCL2 mRNA] (PMID 34601004)
- 17-hydroxy-4,7,10,13,15,19-docosahexaenoic acid inhibits the reaction [[Silver Compounds results in increased susceptibility to [Dietary Fats co-treated with Cholesterol, Dietary]] which results in increased expression of CCL2 protein] (PMID 34601004)
- 18(R)-hydroxyeicosapentaenoic acid inhibits the reaction [[Dietary Fats co-treated with Cholesterol, Dietary] promotes the reaction [Silver Compounds results in increased expression of CCL2 mRNA]] (PMID 34601004)
- 18(R)-hydroxyeicosapentaenoic acid inhibits the reaction [[Dietary Fats co-treated with Cholesterol, Dietary] promotes the reaction [Silver Compounds results in increased expression of CCL2 protein]] (PMID 34601004)
- 18(R)-hydroxyeicosapentaenoic acid inhibits the reaction [Silver Compounds results in increased expression of CCL2 protein] (PMID 34601004)
- 18(R)-hydroxyeicosapentaenoic acid inhibits the reaction [[Silver Compounds results in increased susceptibility to [Dietary Fats co-treated with Cholesterol, Dietary]] which results in increased expression of CCL2 mRNA] (PMID 34601004)
- 18(R)-hydroxyeicosapentaenoic acid inhibits the reaction [[Silver Compounds results in increased susceptibility to [Dietary Fats co-treated with Cholesterol, Dietary]] which results in increased expression of CCL2 protein] (PMID 34601004)
- [Dietary Fats co-treated with Cholesterol, Dietary] promotes the reaction [Silver Compounds results in increased expression of CCL2 mRNA] (PMID 34601004)
- [Dietary Fats co-treated with Cholesterol, Dietary] promotes the reaction [Silver Compounds results in increased expression of CCL2 protein] (PMID 34601004)
- [Silver Compounds results in increased susceptibility to 14-hydroxydocosahexaenoic acid] which results in increased expression of CCL2 mRNA (PMID 34601004)
- [Silver Compounds results in increased susceptibility to 18(R)-hydroxyeicosapentaenoic acid] which results in increased expression of CCL2 mRNA (PMID 34601004)
- [Silver Compounds results in increased susceptibility to [Dietary Fats co-treated with Cholesterol, Dietary]] which results in increased expression of CCL2 mRNA (PMID 34601004)
- [Silver Compounds results in increased susceptibility to [Dietary Fats co-treated with Cholesterol, Dietary]] which results in increased expression of CCL2 protein (PMID 34601004)
- TRP53 mRNA promotes the reaction [Silver Compounds results in increased expression of CDKN1A mRNA] (PMID 29964317)
- Silver Compounds inhibits the reaction [[Dietary Fats co-treated with Cholesterol, Dietary] results in increased expression of CMKLR1 mRNA] (PMID 34601004)
- [Silver Compounds results in increased susceptibility to [Dietary Fats co-treated with Cholesterol, Dietary]] which results in increased expression of CXCL1 mRNA (PMID 34601004)
- [Silver Compounds results in increased susceptibility to [Dietary Fats co-treated with Cholesterol, Dietary]] which results in increased expression of CXCL1 protein (PMID 34601004)
- 14-hydroxydocosahexaenoic acid inhibits the reaction [[Dietary Fats co-treated with Cholesterol, Dietary] promotes the reaction [Silver Compounds results in increased expression of CXCL2 mRNA]] (PMID 34601004)
- 14-hydroxydocosahexaenoic acid inhibits the reaction [[Dietary Fats co-treated with Cholesterol, Dietary] promotes the reaction [Silver Compounds results in increased expression of CXCL2 protein]] (PMID 34601004)
- 14-hydroxydocosahexaenoic acid inhibits the reaction [Silver Compounds results in increased expression of CXCL2 mRNA] (PMID 34601004)
- 14-hydroxydocosahexaenoic acid inhibits the reaction [Silver Compounds results in increased expression of CXCL2 protein] (PMID 34601004)
- 14-hydroxydocosahexaenoic acid inhibits the reaction [[Silver Compounds results in increased susceptibility to [Dietary Fats co-treated with Cholesterol, Dietary]] which results in increased expression of CXCL2 mRNA] (PMID 34601004)
- 14-hydroxydocosahexaenoic acid inhibits the reaction [[Silver Compounds results in increased susceptibility to [Dietary Fats co-treated with Cholesterol, Dietary]] which results in increased expression of CXCL2 protein] (PMID 34601004)
- 17-hydroxy-4,7,10,13,15,19-docosahexaenoic acid inhibits the reaction [[Dietary Fats co-treated with Cholesterol, Dietary] promotes the reaction [Silver Compounds results in increased expression of CXCL2 mRNA]] (PMID 34601004)
- 17-hydroxy-4,7,10,13,15,19-docosahexaenoic acid inhibits the reaction [[Dietary Fats co-treated with Cholesterol, Dietary] promotes the reaction [Silver Compounds results in increased expression of CXCL2 protein]] (PMID 34601004)
- 17-hydroxy-4,7,10,13,15,19-docosahexaenoic acid inhibits the reaction [Silver Compounds results in increased expression of CXCL2 mRNA] (PMID 34601004)
- 17-hydroxy-4,7,10,13,15,19-docosahexaenoic acid inhibits the reaction [Silver Compounds results in increased expression of CXCL2 protein] (PMID 34601004)
- 17-hydroxy-4,7,10,13,15,19-docosahexaenoic acid inhibits the reaction [[Silver Compounds results in increased susceptibility to [Dietary Fats co-treated with Cholesterol, Dietary]] which results in increased expression of CXCL2 mRNA] (PMID 34601004)
- 17-hydroxy-4,7,10,13,15,19-docosahexaenoic acid inhibits the reaction [[Silver Compounds results in increased susceptibility to [Dietary Fats co-treated with Cholesterol, Dietary]] which results in increased expression of CXCL2 protein] (PMID 34601004)
- 18(R)-hydroxyeicosapentaenoic acid inhibits the reaction [[Dietary Fats co-treated with Cholesterol, Dietary] promotes the reaction [Silver Compounds results in increased expression of CXCL2 mRNA]] (PMID 34601004)
- 18(R)-hydroxyeicosapentaenoic acid inhibits the reaction [Silver Compounds results in increased expression of CXCL2 mRNA] (PMID 34601004)
- 18(R)-hydroxyeicosapentaenoic acid inhibits the reaction [Silver Compounds results in increased expression of CXCL2 protein] (PMID 34601004)
- 18(R)-hydroxyeicosapentaenoic acid inhibits the reaction [[Silver Compounds results in increased susceptibility to [Dietary Fats co-treated with Cholesterol, Dietary]] which results in increased expression of CXCL2 mRNA] (PMID 34601004)
- [Dietary Fats co-treated with Cholesterol, Dietary] promotes the reaction [Silver Compounds results in increased expression of CXCL2 mRNA] (PMID 34601004)
- [Dietary Fats co-treated with Cholesterol, Dietary] promotes the reaction [Silver Compounds results in increased expression of CXCL2 protein] (PMID 34601004)
- [Silver Compounds results in increased susceptibility to 14-hydroxydocosahexaenoic acid] which results in increased expression of CXCL2 mRNA (PMID 34601004)
- [Silver Compounds results in increased susceptibility to 17-hydroxy-4,7,10,13,15,19-docosahexaenoic acid] which results in increased expression of CXCL2 mRNA (PMID 34601004)
- [Silver Compounds results in increased susceptibility to 18(R)-hydroxyeicosapentaenoic acid] which results in increased expression of CXCL2 mRNA (PMID 34601004)
- [Silver Compounds results in increased susceptibility to [Dietary Fats co-treated with Cholesterol, Dietary]] which results in increased expression of CXCL2 mRNA (PMID 34601004)
- [Silver Compounds results in increased susceptibility to [Dietary Fats co-treated with Cholesterol, Dietary]] which results in increased expression of CXCL2 protein (PMID 34601004)
- [Silver Compounds co-treated with Povidone] results in decreased expression of DLG4 protein (PMID 35697184)
- [Silver Compounds results in increased susceptibility to [Dietary Fats co-treated with Cholesterol, Dietary]] which results in increased expression of IL1B mRNA (PMID 34601004)
- 14-hydroxydocosahexaenoic acid inhibits the reaction [[Dietary Fats co-treated with Cholesterol, Dietary] promotes the reaction [Silver Compounds results in increased expression of IL6 mRNA]] (PMID 34601004)
- 14-hydroxydocosahexaenoic acid inhibits the reaction [[Dietary Fats co-treated with Cholesterol, Dietary] promotes the reaction [Silver Compounds results in increased expression of IL6 protein]] (PMID 34601004)
- 14-hydroxydocosahexaenoic acid inhibits the reaction [Silver Compounds results in increased expression of IL6 mRNA] (PMID 34601004)
- 14-hydroxydocosahexaenoic acid inhibits the reaction [Silver Compounds results in increased expression of IL6 protein] (PMID 34601004)
- 14-hydroxydocosahexaenoic acid inhibits the reaction [[Silver Compounds results in increased susceptibility to [Dietary Fats co-treated with Cholesterol, Dietary]] which results in increased expression of IL6 mRNA] (PMID 34601004)
- 14-hydroxydocosahexaenoic acid inhibits the reaction [[Silver Compounds results in increased susceptibility to [Dietary Fats co-treated with Cholesterol, Dietary]] which results in increased expression of IL6 protein] (PMID 34601004)
- 17-hydroxy-4,7,10,13,15,19-docosahexaenoic acid inhibits the reaction [[Dietary Fats co-treated with Cholesterol, Dietary] promotes the reaction [Silver Compounds results in increased expression of IL6 mRNA]] (PMID 34601004)
- 17-hydroxy-4,7,10,13,15,19-docosahexaenoic acid inhibits the reaction [[Dietary Fats co-treated with Cholesterol, Dietary] promotes the reaction [Silver Compounds results in increased expression of IL6 protein]] (PMID 34601004)
- 17-hydroxy-4,7,10,13,15,19-docosahexaenoic acid inhibits the reaction [Silver Compounds results in increased expression of IL6 mRNA] (PMID 34601004)
- 17-hydroxy-4,7,10,13,15,19-docosahexaenoic acid inhibits the reaction [Silver Compounds results in increased expression of IL6 protein] (PMID 34601004)
- 17-hydroxy-4,7,10,13,15,19-docosahexaenoic acid inhibits the reaction [[Silver Compounds results in increased susceptibility to [Dietary Fats co-treated with Cholesterol, Dietary]] which results in increased expression of IL6 mRNA] (PMID 34601004)
- 17-hydroxy-4,7,10,13,15,19-docosahexaenoic acid inhibits the reaction [[Silver Compounds results in increased susceptibility to [Dietary Fats co-treated with Cholesterol, Dietary]] which results in increased expression of IL6 protein] (PMID 34601004)
- 18(R)-hydroxyeicosapentaenoic acid inhibits the reaction [[Dietary Fats co-treated with Cholesterol, Dietary] promotes the reaction [Silver Compounds results in increased expression of IL6 mRNA]] (PMID 34601004)
- 18(R)-hydroxyeicosapentaenoic acid inhibits the reaction [[Dietary Fats co-treated with Cholesterol, Dietary] promotes the reaction [Silver Compounds results in increased expression of IL6 protein]] (PMID 34601004)
- 18(R)-hydroxyeicosapentaenoic acid inhibits the reaction [Silver Compounds results in increased expression of IL6 mRNA] (PMID 34601004)
- 18(R)-hydroxyeicosapentaenoic acid inhibits the reaction [[Silver Compounds results in increased susceptibility to [Dietary Fats co-treated with Cholesterol, Dietary]] which results in increased expression of IL6 mRNA] (PMID 34601004)
- 18(R)-hydroxyeicosapentaenoic acid inhibits the reaction [[Silver Compounds results in increased susceptibility to [Dietary Fats co-treated with Cholesterol, Dietary]] which results in increased expression of IL6 protein] (PMID 34601004)
- [Dietary Fats co-treated with Cholesterol, Dietary] promotes the reaction [Silver Compounds results in increased expression of IL6 mRNA] (PMID 34601004)
- [Dietary Fats co-treated with Cholesterol, Dietary] promotes the reaction [Silver Compounds results in increased expression of IL6 protein] (PMID 34601004)
- [Silver Compounds results in increased susceptibility to [Dietary Fats co-treated with Cholesterol, Dietary]] which results in increased expression of IL6 mRNA (PMID 34601004)
- [Silver Compounds results in increased susceptibility to [Dietary Fats co-treated with Cholesterol, Dietary]] which results in increased expression of IL6 protein (PMID 34601004)
- [Silver Compounds co-treated with Povidone] results in decreased expression of MAP2 protein (PMID 35697184)
- [Silver Compounds co-treated with Povidone] results in increased activity of MAPK1 protein (PMID 21729742)
- [Silver Compounds co-treated with Povidone] results in increased activity of MAPK3 protein (PMID 21729742)
- [Silver Compounds co-treated with Povidone] results in increased expression of PINK1 protein (PMID 35697184)
- [Silver Compounds co-treated with Povidone] results in decreased expression of PPARGC1A protein (PMID 35697184)
- [Silver Compounds co-treated with Povidone] results in increased expression of PRKN protein (PMID 35697184)
- [Silver Compounds co-treated with Povidone] results in increased activity of PTK2 protein (PMID 21729742)
- [Silver Compounds co-treated with Povidone] results in increased expression of SYP protein (PMID 35697184)
- [Silver Compounds co-treated with Povidone] results in increased expression of VEGFA protein (PMID 21729742)

Effects on cell and tissue processes:
- [Dietary Fats co-treated with Cholesterol, Dietary] promotes the reaction [Silver Compounds results in increased acute inflammatory response], in Lung (PMID 34601004)
- Silver Compounds results in increased acute inflammatory response, in Lung (PMID 34601004)
- acetyl-aspartyl-glutamyl-valyl-aspartal inhibits the reaction [Silver Compounds results in decreased blastocyst formation], in Blastocyst (PMID 29964317)
- Silver Compounds results in decreased blastocyst formation, in Blastocyst (PMID 29964317)
- Acetylcysteine inhibits the reaction [Silver Compounds results in decreased cell redox homeostasis], in Blastocyst (PMID 29964317)
- Acetylcysteine inhibits the reaction [[Silver Compounds results in decreased cell redox homeostasis] which results in increased abundance of Reactive Oxygen Species], in Blastocyst (PMID 29964317)
- Silver Compounds results in decreased cell redox homeostasis, in Blastocyst (PMID 29964317)
- [Silver Compounds results in decreased cell redox homeostasis] which results in increased abundance of Reactive Oxygen Species, in Blastocyst (PMID 29964317)
- [[Silver Compounds co-treated with Povidone] results in increased uptake of Silver] which results in increased cellular response to silver ion, in Hippocampus (PMID 35697184)
- Silver Compounds results in increased cellular response to silver ion, in Lung (PMID 32367270)
- [Silver Compounds results in increased cellular response to silver ion] which results in increased positive regulation of necrotic cell death, in Lung (PMID 32367270)
- acetyl-aspartyl-glutamyl-valyl-aspartal inhibits the reaction [Silver Compounds results in decreased embryo implantation], in Blastocyst (PMID 29964317)
- Silver Compounds results in decreased embryo implantation, in Blastocyst (PMID 29964317)
- acetyl-aspartyl-glutamyl-valyl-aspartal inhibits the reaction [Silver Compounds results in decreased embryonic cleavage], in Zygote (PMID 29964317)
